Spirolaurenone
KEGG compound C17114

Properties:
Formula: C15H23BrO
Exact mass: 298.0932
Mol weight: 299.25

Cross-references:
CAS: 30925-25-8
PubChem: 135626081
KNApSAcK: C00021718
